MNXR169122: Pup amidohydrolase

Reaction: [prokaryotic ubiquitin-like protein]-C-terminal-L-glutamate (MNXM1090403) + NH4(+) (MNXM729302) = [prokaryotic ubiquitin-like protein]-C-terminal-L-glutamine (MNXM1090404) + H2O (WATER)
Not balanced or not checked.
Compounds:
- [prokaryotic ubiquitin-like protein]-C-terminal-L-glutamate (MNXM1090403; rheaG:11959)
- NH4(+) (MNXM729302; chebi:28938), H4N, charge 1, SMILES [H][N+]([H])([H])[H]
- [prokaryotic ubiquitin-like protein]-C-terminal-L-glutamine (MNXM1090404; rheaG:11960)
- H2O (WATER; mnx:WATER), H2O, charge 0, SMILES [H]O[H]
EC numbers: 3.5.1.119 (Pup amidohydrolase)

The same reaction in each source database:
- Rhea 47952: [prokaryotic ubiquitin-like protein]-C-terminal-L-glutamine + H2O = [prokaryotic ubiquitin-like protein]-C-terminal-L-glutamate + NH4(+)
